Iodides
Mus musculus, Comparative Toxicogenomics Database, MeSH D007454

Interactions in context:
- BEST1 protein results in increased transport of Iodides (PMID 19828819)
- PAR-1-activating peptide promotes the reaction [BEST1 protein results in increased transport of Iodides] (PMID 19828819)
